Organism: Homo sapiens
Category: Metabolite Pathway / Metabolic

Proteins
Excitatory amino acid transporter 3 (SLC1A1, P43005); Y+L amino acid transporter 2 (SLC7A6, Q92536); Tryptophan-specific transport protein

Genes in the diagram
iaaM

Compounds and other labels in the diagram
L-Tryptophan; Protein

Description
Indole acetic acid is an indole compound that is formed through gut microbial metabolism from dietary tryptophan through the indole-3-acetamide pathway . After being transported into gut microbes, tryptophan undergoes a reaction with the enzymes tryptophan monooxygenase and indole-3-acetamide hydrolase to form indole acetic acid. Indole acetic acid that is produced from the gut microbes then enters systemic circulation. This compound is shown to be a uremic toxin through high levels of retention. Indole acetic acid is shown to cause inflammation and disrupt the electron transport chain and oxidative phosphorylation causing muscle atrophy.

References
PMID 11317217, PMID 23341099, PMID 21123949, PMID 9829974, PMID 9039502, PMID 17974005

Pathway: Metabolism and Physiological Effects of Indole Acetic Acid (SMP0123235, PW124585)